Organism: Homo sapiens
Source: PhosphoSitePlus regulatory sites

Modified sites with a known effect (13):
- Y15 phosphorylation: QEKVTSPyWEERIFY | function: protein degradation; molecular association, regulation; ubiquitination | protein binding: Cbl-b (induced) | note: degradation of EGFR | PMID 28572092
- K338 ubiquitylation: SSSHNKPkATGSTSD | function: protein degradation | process: signaling pathway regulation | note: enhances NF-kB signaling. | PMID 31366726
- S362 phosphorylation: FYTLNGSsVDSQPQS | domain CYLD_phos_site | function: enzymatic activity, induced | PMID 24614225
- S418 phosphorylation: TTENRFHsLPFSLTK | domain CYLD_phos_site | function: ubiquitination; enzymatic activity, induced | process: signaling pathway regulation | note: induces RIPK2 deubiquitination, and NOD2 signaling | PMID 15870263; 24614225; 34610306
- S422 phosphorylation: RFHSLPFsLTKMPNT | domain CYLD_phos_site | function: ubiquitination | note: induces ubiquitination of TRAF2 | PMID 15870263
- S432 phosphorylation: KMPNTNGsIGHSPLS | domain CYLD_phos_site | function: ubiquitination | note: induces ubiquitination of TRAF2 | PMID 15870263
- S436 phosphorylation: TNGSIGHsPLSLSAQ | domain CYLD_phos_site | function: ubiquitination | note: induces ubiquitination of TRAF2 | PMID 15870263
- S439 phosphorylation: SIGHSPLsLSAQSVM | domain CYLD_phos_site | function: ubiquitination | note: induces ubiquitination of TRAF2 | PMID 15870263
- S441 phosphorylation: GHSPLSLsAQSVMEE | domain CYLD_phos_site | function: ubiquitination | note: induces ubiquitination of TRAF2 | PMID 15870263
- S444 phosphorylation: PLSLSAQsVMEELNT | domain CYLD_phos_site | function: ubiquitination | note: induces ubiquitination of TRAF2 | PMID 15870263
- K530 ubiquitylation: YFTCALKkALFVKLK | domain CAP_GLY | function: protein degradation | process: signaling pathway regulation | note: enhances NF-kB signaling. | PMID 31366726
- S568 phosphorylation: LAFGGYLsEVVEENT | function: ubiquitination; enzymatic activity, induced | process: signaling pathway regulation | note: induces RIPK2 deubiquitination, and NOD2 signaling | PMID 34610306
- S772 phosphorylation: LFKKIFPsLELNITD | domain UCH | function: enzymatic activity, induced | PMID 24614225

Protein: CYLD (CYLD lysine 63 deubiquitinase)
Protein type: DEUBIQUITINASE; EC 3.4.19.12; Protease; Tumor suppressor; Ubiquitin conjugating system; Ubiquitin-specific protease
UniProt: Q9NQC7
